NagR  regulon
Shewanella oneidensis MR-1, CollecTF

Regulator gene: Q8EBJ8

Repressed targets (5):
- SO_3503: site AATGACAGCGTTGTCTTT at NC_004347.2:3655031-3655048, Comparative genomics search, EMSA, qRT-PCR [RNA], Site directed mutagenesis, PMID 21810205
- SO_3507: site AATGACAACGCTGTCATT at NC_004347.2:3659786-3659803, Comparative genomics search, EMSA, qRT-PCR [RNA], Site directed mutagenesis, PMID 21810205
- SO_3510: site AATGACAACGCTGTCATC at NC_004347.2:3663878-3663895, Comparative genomics search, EMSA, qRT-PCR [RNA], Site directed mutagenesis, PMID 21810205
- SO_3514: site CATGACAGCGTTGTCATT at NC_004347.2:3669784-3669801, Comparative genomics search, EMSA, qRT-PCR [RNA], Site directed mutagenesis, PMID 21810205
- SO_1071: site TTTGACAACGTTGTCTTT at NC_004347.2:1112399-1112416, Comparative genomics search, EMSA, qRT-PCR [RNA], Site directed mutagenesis, PMID 21810205
